An enzyme

Reaction:
- 5,12-dihydroxanthommatin + NAD+ = xanthommatin + NADH + H+

Reactions in KEGG:
- 5,12-Dihydroxanthommatin + NAD+ <=> Xanthommatin + NADH + H+ (R03787)

Substrates:
- 5,12-dihydroxanthommatin; NAD+

Products:
- xanthommatin; NADH; H+

The enzyme described above: xanthommatin reductase
EC 1.3.1.41
Class: Oxidoreductases > Acting on the CH-CH group of donors > With NAD+ or NADP+ as acceptor
Systematic name: 5,12-dihydroxanthommatin:NAD+ oxidoreductase

Comment:
- From Drosophila melanogaster.

History:
- EC 1.3.1.41 created 1989

References:
- Santoro et al. A new enzyme from Drosophila melanogaster - in vitro conversion of xanthommatin into its dihydroform by means of xanthommatin reductase. J Exp Zool 239:169-173 (1986)
